Organism: Nitrobacter winogradskyi (strain ATCC 25391 / DSM 10237 / CIP 104748 / NCIMB 11846 / Nb-255)

Sub-pathway: 3-deoxy-D-manno-octulosonate from D-ribulose 5-phosphate
Step 2 of 3: 2-dehydro-3-deoxyphosphooctonate aldolase, gene kdsA (Nwi_1831), UniProt Q3SRK0, EC 2.5.1.55
  D-arabinose 5-phosphate + phosphoenolpyruvate + H2O = 3-deoxy-alpha-D-manno-2-octulosonate-8-phosphate + phosphate [RHEA:14053]
  Location: Cytoplasm
  Evidence for the pathway: by sequence model

Pathway: 3-deoxy-D-manno-octulosonate biosynthesis (carbohydrate biosynthesis) in Nitrobacter winogradskyi (strain ATCC 25391 / DSM 10237 / CIP 104748 / NCIMB 11846 / Nb-255).
